Mitotic G2-G2/M phases

Organism: Homo sapiens
Source: Reactome R-HSA-453274

Part of: Cell Cycle, Mitotic
Sub-pathways:
- G2 Phase (followed by: G2/M Transition)
- G2/M Transition

Mitotic G2 (gap 2) phase is the second growth phase during eukaryotic mitotic cell cycle. G2 encompasses the interval between the completion of DNA synthesis and the beginning of mitosis. During G2, the cytoplasmic content of the cell increases. At G2/M transition, duplicated centrosomes mature and separate and CDK1:cyclin B complexes become active, setting the stage for spindle assembly and chromosome condensation that occur in the prophase of mitosis (O'Farrell 2001, Bruinsma et al. 2012, Jiang et al. 2014).
References, PMID: 23141205, 25128564, 11719058

Genes (sub-pathways included) (178): ACTR1A, ADRM1, AJUBA, AKAP9, ALMS1, AURKA, BORA, BTRC, CCNA1, CCNA2, CCNB1, CCNB2, CCNH, CCP110, CDC25A, CDC25B, CDC25C, CDK1, CDK11A, CDK11B, CDK2, CDK5RAP2, CDK7, CDKN1A, CENPF, CEP131, CEP135, CEP152, CEP164, CEP192, CEP250, CEP290, CEP41, CEP43, CEP57, CEP63, CEP70, CEP72, CEP76, CEP78, CETN2, CKAP5, CLASP1, CNTRL, CPAP, CSNK1D, CSNK1E, CUL1, DCTN1, DCTN2, DCTN3, DYNC1H1, DYNC1I2, DYNLL1, E2F1, E2F3, EP300, FBXL18, FBXL7, FBXW11, FKBPL, FOXM1, FZR1, GTSE1, HAUS1, HAUS2, HAUS3, HAUS4, HAUS5, HAUS6, HAUS7, HAUS8, HJURP, HMMR, HSP90AA1, HSP90AB1, LCMT1, LIN37, LIN52, LIN54, LIN9, MAPRE1, MIS18BP1, MNAT1, MYBL2, MZT1, MZT2A, MZT2B, NDE1, NEDD1, NEK2, NINL, NME7, OBI1, ODF2, OFD1, OPTN, PAFAH1B1, PCM1, PCNT, PHLDA1, PKMYT1, PLK1, PLK4, PPME1, PPP1CB, PPP1R12A, PPP1R12B, PPP2CA, PPP2CB, PPP2R1A, PPP2R1B, PPP2R2A, PPP2R3B, PRKACA, PRKAR2B, PSMA1, PSMA2, PSMA3, PSMA4, PSMA5, PSMA6, PSMA7, PSMB1, PSMB2, PSMB3, PSMB4, PSMB5, PSMB6, PSMB7, PSMC1, PSMC2, PSMC3, PSMC4, PSMC5, PSMC6, PSMD1, PSMD11, PSMD12, PSMD13, PSMD14, PSMD2, PSMD3, PSMD6, PSMD7, PSMD8, RAB8A, RBBP4, RBX1, RPS27A, SDCCAG8, SEM1, SFI1, SGO1, SKP1, SSNA1, TICRR, TP53, TPX2, TUBA1A, TUBA4A, TUBB, TUBB4A, TUBB4B, TUBG1, TUBG2, TUBGCP2, TUBGCP3, TUBGCP4, TUBGCP5, TUBGCP6, UBA52, UBB, UBC, WEE1, XPO1, YWHAE, YWHAG